Category: Periodic Fever Syndrome
Organism: Homo sapiens
Source: DisGeNet, disease

Members (30):
APOA1, APOA2, APOC2, APOC3, APP, B2M, CST3, ELANE, FGA, GSN, HTR1A, IL1RN, IL31RA, IL36RN, LPIN2, LYZ, MEFV, MVK, NLRC4, NLRP12, NLRP3, NOD2, OSMR, OTULIN, PSMB8, PSTPIP1, TNFAIP3, TNFRSF1A, TRNT1, TTR